N(6),N(6),N(6)-trimethyl-L-lysyl(9)-[histone H3] (cpd42894) in ModelSEED biochemistry

Formed in:
- 3 S-Adenosyl-L-methionine + L-lysyl(9)-[histone H3] <=> 3 S-Adenosyl-homocysteine + 3 H+ + N(6),N(6),N(6)-trimethyl-L-lysyl(9)-[histone H3] (rxn54838)
- S-Adenosyl-L-methionine + N(6),N(6)-dimethyl-L-lysyl(9)-[histone H3] <=> S-Adenosyl-homocysteine + H+ + N(6),N(6),N(6)-trimethyl-L-lysyl(9)-[histone H3] (rxn54841)
Consumed in:
- 2 O2 + 2 2-Oxoglutarate + N(6),N(6),N(6)-trimethyl-L-lysyl(9)-[histone H3] <=> 2 CO2 + 2 Succinate + 2 Formaldehyde + N(6)-methyl-L-lysyl(9)-[histone H3] (rxn54819)
- O2 + 2-Oxoglutarate + N(6),N(6),N(6)-trimethyl-L-lysyl(9)-[histone H3] <=> CO2 + Succinate + Formaldehyde + N(6),N(6)-dimethyl-L-lysyl(9)-[histone H3] (rxn54820)